Reaction: PMF [side 1] + urate [side 1] = PMF [side 2] + urate [side 2]
Mass and charge balanced. Transport between compartments.

The same reaction in each source database:
- BiGG: H+ [cytosol] + Urate C5H4N4O3 [cytosol] = H+ [extracellular] + Urate C5H4N4O3 [extracellular]
- BiGG: H+ [mitochondrion] + Urate C5H4N4O3 [mitochondrion] = H+ [cytosol] + Urate C5H4N4O3 [cytosol]
- BiGG: H+ [cytosol] + Urate C5H4N4O3 [cytosol] = H+ [periplasm] + Urate C5H4N4O3 [periplasm]
- MetaCyc: urate [outside] + H+ [outside] => urate [inside] + H+ [inside]
- MetaCyc: urate [outside] + H+ [outside] <=> urate [inside] + H+ [inside]
- ModelSEED: H+ [outside] + Urate [outside] = H+ [inside] + Urate [inside]
- ModelSEED: H+ [inside] + Urate [inside] = H+ [outside] + Urate [outside]

Names: Urate permease; Urate permease, mitochondrial; Uric acid transporter; urate:proton symport; TRANS-RXN-207.ce; Uric acid permease; Uric acid permease (extracellular to periplasm); PRIt2ex; Uric acid permease (periplasm); PRIt2pp; R_URATEtm

Source identifiers: BiGG URATEt_1, BiGG URATEtm, BiGG URATEtpp, MetaCyc TRANS-RXN-207, MetaCyc TRANS-RXN0-530, ModelSEED rxn05636, ModelSEED rxn30299, ModelSEED rxn30300, ModelSEED rxn34538
MetaNetX MNXR146723
